Pathway figure: Integrative model of the physiogenomic adaptations in adipose and liver tissue induced by energy overfeeding during the last 45 days of pregnancy
Paper: Overfeeding Dairy Cattle During Late-Pregnancy Alters Hepatic PPARα-Regulated Pathways Including Hepatokines: Impact on Metabolism and Peripheral Insulin Sensitivity. M Jawad Khan, et al. Gene Regul Syst Bio. 2014;8:97-111. PMC3981572, F9
Text mining of the figure suggests these Homo sapiens genes: ACOX1, NCOR2, CROT, CRAT, ACADVL, PPARA, RXRA, ABCD1, CS, HMGCS2, RORA, FGF21, ANGPTL4, APOB, PLIN2, SOCS2, MTTP, GHR, IGF1, IGFALS, MLYCD, ACACA, DGAT1

Caption: Integrative model of the physiogenomic adaptations in adipose and liver tissue induced by energy overfeeding during the last 45 days of pregnancy. PPAR co-regulator expression prepartum suggests the existence of a “priming” effect such that after parturition the marked increase in blood non-esterified fatty acids (NEFA) represent a signal for induction of fatty acid oxidation, synthesis of hepatokines, and reduction of lipogenic intermediates that could inhibit oxidation (e.g. malonyl-CoA). The greater insulin concentration induced by overfeeding energy prepartum likely accounts for the up-regulation of the transcription regulator SREBF1. The postpartal uncoupling of the GH/IGF-1 axis appears to be partly a response of the marked increase in local FGF21 synthesis and activation of SOCS2 signalling to inhibit GH action and synthesis of IGF-1.Notes: The different shades of color for genes and metabolites are indicative of the relative changes induced by overfeeding energy compared with the control. Yellow to red denote modest increase/up-regulation to marked increase/up-regulation; gray to dark green denote no change to marked decrease/down-regulation. Positive or negative signs denote activation or inhibition. Dotted lines denote a likely effector function on a particular gene or pathway.
